Peptidoglycan recycling in Shewanella baltica (strain OS185)

Class: Cell wall biogenesis

Member: Anhydro-N-acetylmuramic acid kinase, gene anmK (Shew185_1212), UniProt A6WKM4, EC 2.7.1.170
  1,6-anhydro-N-acetyl-beta-muramate + ATP + H2O = N-acetyl-D-muramate 6-phosphate + ADP + H(+) [RHEA:24952]
  Evidence for the pathway: by sequence model
